biosynthesis novo 1607575986 (PW124389)

Organism: Homo sapiens
Category: Metabolic

Proteins
5'-nucleotidase (NT5E, P21589)

Compounds and other labels in the diagram
Tetrahydrofolyl-[Glu](n)